Pathway figure: Unpicking the Roles of DNA Damage Protein Kinases in Trypanosomatids
Paper: Unpicking the Roles of DNA Damage Protein Kinases in Trypanosomatids. Gabriel L. A. Silva, et al. Front Cell Dev Biol. 2021;9:636615. PMC8377203, F2
Candidate Homo sapiens genes, from OCR of the figure and alias matching: BRCA1, ATM, PAXX, ATR, ATRIP, TOPBP1, H2AX

Caption: The PIKK-driven DDR pathways in Trypanosomatid parasites and the canonical Eukaryotic pathways. (A) A schematic illustration of a simplified eukaryotic DDR pathway (left) compared to known or predicted components of the trypanosomatid DDR pathway (right). Dark shaded factors indicate that functional characterization has been performed in one or more organisms. Light shading indicates limited data availability. White indicates no data are available or the factor is not present in the genome, as further illustrated by question marks. For more intricate details on eukaryotic DDR factors and pathways, we encourage the reader to refer to recent reviews (; ; ; ; ; ). DSB, double-stranded break; DDR, DNA damage response; ssDNA, single-stranded DNA. (B) Summary table of PKs and their associated families in T. brucei, T. cruzi, and L. mexicana. Data collated from , , and . (*) = the pseudokinases in T. brucei are included among the counts for the other families and their respective numbers have not been adjusted to remove pseudokinase family members. N/A = no kinases have been identified as members of these kinase families.
